A KEGG ortholog group

## Reactions catalysed
  3',5'-Cyclic GMP + H2O <=> GMP (R01234)

## Pathways
  Purine metabolism (map00230)
  Metabolic pathways (map01100)

## Diseases
  Cone-rod dystrophy and cone dystrophy (H00481)
  Achromatopsia (H00971)

This ortholog is retinal cone rhodopsin-sensitive cGMP 3',5'-cyclic phosphodiesterase subunit gamma.
KEGG ortholog K13760
Symbol: PDE6H

## Genes in model organisms
  Homo sapiens (human): PDE6H
  Mus musculus (house mouse): Pde6h
  Rattus norvegicus (rat): Pde6h
  Danio rerio (zebrafish): pde6hb

## References
  Shimizu-Matsumoto A et al. Isolation and chromosomal localization of the human cone cGMP phosphodiesterase gamma cDNA (PDE6H). Genomics 32:121-4 (1996) PMID:8786098
  Omori K and Kotera J. Overview of PDEs and their regulation. Circ Res 100:309-27 (2007) doi:10.1161/01.RES.0000256354.95791.f1
  Lugnier C. Cyclic nucleotide phosphodiesterase (PDE) superfamily: a new target for the development of specific therapeutic agents. Pharmacol Ther 109:366-98 (2006) doi:10.1016/j.pharmthera.2005.07.003
